Pathway figure: Ascorbic Acid Regulates the Immunity, Anti-Oxidation and Apoptosis in Abalone Haliotis discus hannai Ino
Paper: Ascorbic Acid Regulates the Immunity, Anti-Oxidation and Apoptosis in Abalone Haliotis discus hannai Ino. Kai Luo, et al. Antioxidants (Basel). 2021 Sep;10(9):1449. PMC8465606, F7
Automatic matches of the figure's words to Homo sapiens gene names (unchecked): TRAF3, TLR4, TRAF6, IRF3, TLR2, TIRAP, IRAK4, MYD88, TAB2, UNK, TRAF4, IL1B

Caption: The potential TLR signaling pathway in the digestive gland and gill of abalone (Haliotis discus hannai) after a 100-day feeding trial. The upregulated and downregulated genes are marked by flammulated up-triangle (digestive gland) or up-arrow (gill), and down-triangle (digestive gland) or down-arrow (gill), respectively. The green up-triangle (digestive gland) or up-arrow (gill) and down-triangle (digestive gland) or down-arrow (gill) indicate the increasing and decreasing trend of the genes, but their expression levels were not significant. The signaling pathway of TLR-A and TLR-B is unclear in the recent study and marked by “?”.
